Curated chemical-gene interactions, Comparative Toxicogenomics Database
Organism: Mammalia

Interactions in context:
- Fluoxetine inhibits the reaction [KCNK2 protein results in increased transport of the compound] (PMID 21740918)
- KCNK2 protein results in increased transport of the compound (PMID 21740918)

Compound: Potassium (MeSH D011188)
